MNXR120205: reaction in the MetaNetX namespace

Reaction: 8 malonyl-CoA (MNXM1106093) + 4 H(+) (MNXM1) + malonamoyl-CoA (MNXM6324) + a soluble [acyl-carrier protein] (MNXM740695) = 8 CO2 (MNXM13) + a 4-(3-acetyl-2,5,7,10-tetrahydroxy-4-oxo-3-hydroanthracen-2-yl)-3-oxobutanamyl-[acp] (MNXM147812) + 9 CoA (MNXM727276) + 2 H2O (WATER)
Mass and charge balanced.
EC numbers: 2.3.1

The same reaction in each source database:
- MetaCyc RXN-16577: malonamoyl-CoA + 8 malonyl-CoA + a soluble [acyl-carrier protein] + 8 H+ => a 4-(3-acetyl-2,5,7,10-tetrahydroxy-4-oxo-3-hydroanthracen-2-yl)-3-oxobutanamyl-[acp] + 9 coenzyme A + 8 CO2 + 2 H2O
